A compound

[Properties]
  Formula: C6H14N2O2
  Exact mass: 146.1055
  Mol weight: 146.19

[Reactions]
  L-Lysine <=> this compound (R10010, EC 5.4.99.58)
  L-Lysine + this compound + ATP <=> (2R,3R)-3-Methylornithinyl-N6-lysine + Products of ATP breakdown (R10011, EC 6.3.2.59, 6.3.2.-)

[Pathways]
  Lysine biosynthesis (map00300)
  Metabolic pathways (map01100)
  Microbial metabolism in diverse environments (map01120)

Name of this compound: (2R,3R)-3-Methylornithine
KEGG compound C20277
Also called: (3R)-3-Methyl-D-ornithine

[Cross-references]
  PubChem: 163312017
  PDB-CCD: MD0[PDBj]
